Organism: Homo sapiens
Source: CollecTRI2 (part 2 of 2)
Regulator class: DNA-binding transcription factor
Content: signed links from curated resources and from text mining of abstracts (ExTRI2); counts in brackets are statements of an increase or a decrease

Activated targets, continued:
- TFRC: ExTRI2, GEREDB, NTNU Curated; PMID 17125792, 19437620
- TGFB1: ExTRI2, TFactS, GEREDB; PMID 20519498
- THBD: ExTRI2 (2 up, 0 down); PMID 12576329
- TMEM37: ExTRI2; PMID 12615703
- TNFSF9: ExTRI2; PMID 19759901
- TNK1: NTNU Curated; PMID 19481140
- TNXB: ExTRI2; PMID 12376099
- TSPO: ExTRI2; PMID 21958735
- TTF1: ExTRI2; PMID 21784970, 19037882
- TWIST1: ExTRI2; PMID 17157810
- TXN: ExTRI2; PMID 14597176
- UBC: ExTRI2, HTRI, TRRUST, DoRothEA_A; PMID 19733223
- UCA1: ExTRI2; PMID 33961855
- ULBP1: ExTRI2, NTNU Curated (8 up, 0 down); PMID 16901903, 19430493
- UTRN: TRRUST, GEREDB, DoRothEA_A (2 up, 0 down); PMID 11237613
- VEGFA: ExTRI2, HTRI, TRRUST, TFactS, NTNU Curated, DoRothEA_A (25 up, 7 down); PMID 14647449, 10816575, 12509426, 12644537, 14597566, 14662796, 14744778, 15477724 and 13 more
- VIM: ExTRI2, TFactS, NTNU Curated (5 up, 0 down); PMID 17663720, 19505630, 32721022
- WT1: GEREDB; PMID 17923686
- YY1: ExTRI2, TRRUST (2 up, 0 down); PMID 22553354
- ZNF143: GEREDB; PMID 10657238

Repressed targets (91):
- ABCA1 (ATP binding cassette subfamily A member 1): ExTRI2, TRRUST, TFactS, GEREDB, NTNU Curated, DoRothEA_A (0 up, 4 down); PMID 15922656, 10884428
- GRIN1 (glutamate ionotropic receptor NMDA type subunit 1): ExTRI2, NTNU Curated (1 up, 2 down); PMID 18557703, 14970236
- AQP3 (aquaporin 3 (Gill blood group)): ExTRI2 (0 up, 4 down); PMID 29038361, 30090948
- TERC (telomerase RNA component): ExTRI2 (1 up, 3 down); PMID 16452190
- GTF2A1L (general transcription factor IIA subunit 1 like): ExTRI2; PMID 16966320
- TFF2 (trefoil factor 2): ExTRI2, TRRUST (0 up, 2 down); PMID 23000412, 16123409
- SP4 (Sp4 transcription factor): NTNU Curated; PMID 11245974
- KISS1 (KiSS-1 metastasis suppressor): ExTRI2, NTNU Curated (1 up, 2 down); PMID 17656465
- HSPA1B (heat shock protein family A (Hsp70) member 1B): TFactS
- CDKN1C (cyclin dependent kinase inhibitor 1C): ExTRI2; PMID 29207083
- NGFR (nerve growth factor receptor): ExTRI2; PMID 16275928
- OPRD1 (opioid receptor delta 1): NTNU Curated; PMID 12890683
- TOP2A (DNA topoisomerase II alpha): ExTRI2 (2 up, 2 down); PMID 17511886, 19742137, 9371492, 21382456, 27014808
- NTRK1 (neurotrophic receptor tyrosine kinase 1): ExTRI2 (0 up, 2 down); PMID 16275928
- ETF1 (eukaryotic translation termination factor 1): TRRUST, TFactS, DoRothEA_A (0 up, 2 down); PMID 14563555
- NOTCH1 (notch receptor 1): ExTRI2, NTNU Curated (0 up, 5 down); PMID 20442780, 36759621, 29440145
- CDH2 (cadherin 2): ExTRI2, TRRUST, GEREDB (0 up, 2 down); PMID 15541732
- MGP (matrix Gla protein): GEREDB; PMID 19306294
- CETP (cholesteryl ester transfer protein): ExTRI2, TRRUST (0 up, 2 down); PMID 10669650, 12730302
- AKAP12 (A-kinase anchoring protein 12): NTNU Curated; PMID 17626016, 20568114
- SLC9A2 (solute carrier family 9 member A2): ExTRI2, HTRI, TRRUST, NTNU Curated, DoRothEA_A (1 up, 1 down); PMID 17561809, 11287330
- KCNN3 (potassium calcium-activated channel subfamily N member 3): GEREDB; PMID 20682843
- COMMD1 (copper metabolism domain containing 1): ExTRI2; PMID 29336469
- GCK (glucokinase): GEREDB, NTNU Curated; PMID 17446237
- PLAUR (plasminogen activator, urokinase receptor): ExTRI2, HTRI, TRRUST, GEREDB, NTNU Curated, DoRothEA_A (1 up, 4 down); PMID 17317820, 16261846, 9988707, 17297470, 20736951, 35720085, 19836969
- MAOB (monoamine oxidase B): ExTRI2, HTRI, TRRUST, SIGNOR, GEREDB, NTNU Curated, DoRothEA_A (2 up, 12 down); PMID 15024015, 11259630, 11956220, 12855685, 15279563, 26689994
- MIR495 (microRNA 495): ExTRI2; PMID 33961855
- IGKV3D-25 (immunoglobulin kappa variable 3D-25 (pseudogene)): ExTRI2 (3 up, 1 down); PMID 17652716
- DCK (deoxycytidine kinase): ExTRI2, HTRI, TFactS; PMID 14514691
- ANG (angiogenin): NTNU Curated (0 up, 2 down); PMID 16413606, 17670746
- CYP46A1 (cytochrome P450 family 46 subfamily A member 1): ExTRI2, TRRUST (1 up, 1 down); PMID 20930312, 22693257
- CFLAR (CASP8 and FADD like apoptosis regulator): ExTRI2, NTNU Curated (0 up, 2 down); PMID 19223508, 25816367
- COL2A1 (collagen type II alpha 1 chain): ExTRI2, TRRUST, TFactS, NTNU Curated, DoRothEA_A (7 up, 10 down); PMID 12888570, 18065760, 11447232, 25081415, 22215151, 12186868, 12637574
- MYH13 (myosin heavy chain 13): NTNU Curated; PMID 17145772
- PPP2R1A (protein phosphatase 2 scaffold subunit Aalpha): NTNU Curated; PMID 22827437
- LCAT (lecithin-cholesterol acyltransferase): ExTRI2, HTRI, TRRUST, TFactS, DoRothEA_A (1 up, 1 down); PMID 9610763
- TNF (tumor necrosis factor): ExTRI2, HTRI, TFactS, CytReg, DoRothEA_A (4 up, 2 down); PMID 12759366, 30696705, 31211235, 11500175
- F3 (coagulation factor III, tissue factor): ExTRI2, NTNU Curated (0 up, 2 down); PMID 10707957
- LPL (lipoprotein lipase): ExTRI2, TRRUST, GEREDB, NTNU Curated (9 up, 7 down); PMID 9788252, 18793716, 15755745, 11796707
- TGFBR2 (transforming growth factor beta receptor 2): ExTRI2, TFactS, NTNU Curated (1 up, 6 down); PMID 18053089, 12837748, 18829577
- MICB (MHC class I polypeptide-related sequence B): ExTRI2, TRRUST, NTNU Curated (0 up, 2 down); PMID 23527639
- FOXP3 (forkhead box P3): ExTRI2, TRRUST, GEREDB, NTNU Curated (0 up, 7 down); PMID 20462637
- SLC2A1 (solute carrier family 2 member 1): ExTRI2, TFactS, NTNU Curated (1 up, 7 down); PMID 10556032
- DMD (dystrophin): ExTRI2, NTNU Curated, Pavlidis2021 (1 up, 2 down); PMID 15550398, 27143785
- TNFRSF8 (TNF receptor superfamily member 8): ExTRI2 (1 up, 1 down); PMID 11004694
- MYH7 (myosin heavy chain 7): NTNU Curated (0 up, 2 down); PMID 15572681, 17145772
- LORICRIN (loricrin cornified envelope precursor protein): TRRUST, GEREDB (0 up, 2 down); PMID 12200429
- TERT (telomerase reverse transcriptase): ExTRI2, HTRI, NTNU Curated (4 up, 10 down); PMID 17548428, 12151407, 16452190, 11279234, 11562751, 26487723, 15951564, 19047367 and 1 more
- NPPA (natriuretic peptide A): NTNU Curated; PMID 20874724
- HHIP (hedgehog interacting protein): ExTRI2; PMID 22140090
- KDR (kinase insert domain receptor): ExTRI2, HTRI, TRRUST, DoRothEA_A (6 up, 3 down); PMID 16574784, 16678129, 9668119, 15111490, 18006642
- FGF10 (fibroblast growth factor 10): NTNU Curated; PMID 23558680
- GH1 (growth hormone 1): TFactS, NTNU Curated (0 up, 2 down); PMID 10698168
- ANGPT2 (angiopoietin 2): ExTRI2, NTNU Curated (0 up, 3 down); PMID 16413606, 17670746
- SRC (SRC proto-oncogene, non-receptor tyrosine kinase): ExTRI2, NTNU Curated (3 up, 2 down); PMID 10625617, 16781829
- ADH5 (alcohol dehydrogenase 5 (class III), chi polypeptide): ExTRI2, NTNU Curated (0 up, 2 down); PMID 9867805
- IL12RB2 (interleukin 12 receptor subunit beta 2): ExTRI2; PMID 11438525
- CDC25B (cell division cycle 25B): ExTRI2, TFactS (1 up, 1 down); PMID 34484679, 21242964
- TXLNG (taxilin gamma): NTNU Curated; PMID 23463631
- FGFR1 (fibroblast growth factor receptor 1): NTNU Curated (0 up, 2 down); PMID 18275970
- ITGA2 (integrin subunit alpha 2): ExTRI2, HTRI, TRRUST, DoRothEA_A; PMID 8887648, 11238113
- ELN (elastin): NTNU Curated (0 up, 3 down); PMID 8910531
- EAPP (E2F associated phosphoprotein): ExTRI2, HTRI, TRRUST, DoRothEA_A (0 up, 5 down); PMID 18588995
- TNNT2 (troponin T2, cardiac type): ExTRI2, GEREDB (0 up, 5 down); PMID 16617124, 17140938
- GDF5 (growth differentiation factor 5): ExTRI2, TRRUST, NTNU Curated (0 up, 5 down); PMID 24861163, 23825960
- CYGB (cytoglobin): ExTRI2; PMID 32330605
- ODC1 (ornithine decarboxylase 1): NTNU Curated; PMID 9115370
- DRD1 (dopamine receptor D1): ExTRI2, TFactS, NTNU Curated; PMID 10984499
- STAR (steroidogenic acute regulatory protein): NTNU Curated (0 up, 2 down); PMID 16109738
- APP (amyloid beta precursor protein): NTNU Curated; PMID 22136355
- NQO2 (N-ribosyldihydronicotinamide:quinone dehydrogenase 2): ExTRI2, HTRI, NTNU Curated (0 up, 3 down); PMID 15451063
- SOD2 (superoxide dismutase 2): ExTRI2, GEREDB, NTNU Curated (1 up, 4 down); PMID 15706661, 15869407, 31863909
- BAX (BCL2 associated X, apoptosis regulator): GEREDB; PMID 20884886
- ITGAD (integrin subunit alpha D): ExTRI2, TRRUST, TFactS, NTNU Curated, DoRothEA_A (4 up, 4 down); PMID 10722744
- CBY1 (chibby 1, beta catenin antagonist): ExTRI2 (0 up, 3 down); PMID 33934099
- XYLT1 (xylosyltransferase 1): ExTRI2, NTNU Curated (2 up, 3 down); PMID 23223231, 25476526
- KEL (Kell metallo-endopeptidase (Kell blood group)): ExTRI2, NTNU Curated (0 up, 2 down); PMID 11336649
- CXCL1 (C-X-C motif chemokine ligand 1): ExTRI2, TFactS, CytReg (1 up, 1 down); PMID 7479086
- ADIPOQ (adiponectin, C1Q and collagen domain containing): ExTRI2, NTNU Curated (0 up, 2 down); PMID 12378384
- ZBTB10 (zinc finger and BTB domain containing 10): ExTRI2; PMID 22407812
- SCT (secretin): ExTRI2, HTRI, TRRUST, DoRothEA_A; PMID 15118068, 15816857
- ALOX15B (arachidonate 15-lipoxygenase type B): ExTRI2, NTNU Curated (0 up, 3 down); PMID 15247906, 17164141
- SOX18 (SRY-box transcription factor 18): ExTRI2, TRRUST, SIGNOR, NTNU Curated (0 up, 8 down); PMID 18496767
- ENO3 (enolase 3): ExTRI2, GEREDB (0 up, 2 down); PMID 9748288
- TCN2 (transcobalamin 2): ExTRI2, HTRI, TRRUST, GEREDB, NTNU Curated, DoRothEA_A (0 up, 2 down); PMID 9774437, 9632663
- ADCY4 (adenylate cyclase 4): ExTRI2, NTNU Curated; PMID 18388192
- TFAP2C (transcription factor AP-2 gamma): ExTRI2, NTNU Curated (1 up, 2 down); PMID 12733991, 12801994
- ID4 (inhibitor of DNA binding 4): ExTRI2, TRRUST (0 up, 2 down); PMID 9516472
- CALM1 (calmodulin 1): GEREDB; PMID 10945244
- DCTN6 (dynactin subunit 6): ExTRI2; PMID 15374992
- TNFSF11 (TNF superfamily member 11): CytReg (0 up, 2 down); PMID 16052479

Targets with no sign in the literature, given a positive sign by the database's default rules (153):
- PRKDC: ExTRI2; PMID 24530422
- MUC5B: TFactS
- ACSBG1: GEREDB; PMID 16125341
- NEU3: ExTRI2, NTNU Curated; PMID 20518744
- H1-6: GEREDB; PMID 12210738
- AKR1C1: ExTRI2; PMID 17945194
- CYP7B1: HTRI; PMID 11470525
- CYP4B1: ExTRI2; PMID 15900016
- SERPINH1: TFactS
- MAT2B: ExTRI2, TFactS; PMID 11337507
- ACLY: TFactS
- TNC: TFactS
- MIPEP: TFactS
- HSPA8: TFactS
- HSD11B2: ExTRI2, NTNU Curated; PMID 11850421
- FCER2: ExTRI2; PMID 19845913
- BMF: ExTRI2; PMID 25321483
- ITGA3: GEREDB; PMID 16211576
- KLKB1: TFactS
- COL7A1: ExTRI2; PMID 9092567
- FCGRT: ExTRI2; PMID 26252948
- DNM1: GEREDB; PMID 11809758
- FBLN1: ExTRI2, TRRUST, TFactS, NTNU Curated; PMID 11829738
- PER2: ExTRI2; PMID 30008892
- RELN: ExTRI2; PMID 22060190
- LHB: TFactS
- HLTF: ExTRI2; PMID 18631131
- MEG3: ExTRI2; PMID 30386180
- DHFR (dihydrofolate reductase): ExTRI2; PMID 12461786
- SREBF1: NTNU Curated; PMID 20179320
- EPHX1: ExTRI2; PMID 24315822
- CLEC10A: ExTRI2; PMID 21248046
- GPD2: TFactS
- THRA: ExTRI2; PMID 2491776
- HPR: HTRI; PMID 12088866
- SCTR: ExTRI2, HTRI, TRRUST, DoRothEA_A; PMID 14645499
- IVL: NTNU Curated; PMID 16123409
- ABCC1: TFactS
- CYP3A5: ExTRI2, HTRI, TRRUST, GEREDB, NTNU Curated, DoRothEA_A; PMID 11485307
- SP1: NTNU Curated; PMID 15857802
- MERTK: TFactS
- GCGR: TFactS
- ASPH: HTRI; PMID 17681019
- BRCA1: ExTRI2, NTNU Curated; PMID 18377656
- BMPR2: ExTRI2; PMID 19552837
- PTPA: NTNU Curated; PMID 22827437
- DLEC1: HTRI; PMID 19116449
- FGL2: TFactS
- SLC1A3: TRRUST, TFactS, DoRothEA_A; PMID 14713304
- APOBEC3G: ExTRI2, NTNU Curated; PMID 17517765
- MCL1: ExTRI2; PMID 17198743
- TNIP1: ExTRI2; PMID 23464785
- HDAC1: ExTRI2; PMID 24948597
- UGDH: ExTRI2; PMID 15982635
- TGM1: TFactS
- BMP2: ExTRI2; PMID 17317039
- TPMT (thiopurine S-methyltransferase): HTRI, TRRUST, DoRothEA_A; PMID 20350137
- SSTR2: TFactS
- MIP: ExTRI2; PMID 9421492
- PAPSS2: ExTRI2; PMID 11931653
- TIMP2: ExTRI2, TRRUST, TFactS, DoRothEA_A; PMID 10764764
- PLAAT1 (phospholipase A and acyltransferase 1): GEREDB; PMID 12054540
- TNPO1: TFactS
- NES: TFactS
- LRP1: ExTRI2; PMID 24529141
- CLU: ExTRI2; PMID 34830308
- PSAP: ExTRI2, TFactS; PMID 9751800
- GUSB: ExTRI2; PMID 35361243
- CDC25A: ExTRI2, NTNU Curated; PMID 19621387
- PADI4: ExTRI2, HTRI; PMID 17456793
- DMRT1: TRRUST; PMID 11870074
- LDLR: ExTRI2, NTNU Curated; PMID 14998783, 10894816
- CYB5A: ExTRI2; PMID 15831526
- TGM4: TRRUST, TFactS, DoRothEA_A; PMID 10580145
- MMP1: ExTRI2; PMID 24038389
- ATP2A3: ExTRI2, NTNU Curated; PMID 16109482, 27433831
- NPR1: TFactS
- PADI2: ExTRI2, GEREDB, NTNU Curated; PMID 15854045
- COL10A1: GEREDB; PMID 15849196
- CHRNB4 (cholinergic receptor nicotinic beta 4 subunit): TRRUST, TFactS, DoRothEA_A; PMID 10771000
- MMP9: TFactS
- TIMP1: ExTRI2, HTRI, TRRUST, DoRothEA_A; PMID 11830330, 35720085
- APOA1: TFactS
- AHRR: TFactS
- NF1: ExTRI2; PMID 2491783
- REST: NTNU Curated; PMID 21179468
- CHI3L1: TFactS
- TXNRD1: ExTRI2; PMID 11375392
- ATP1B1: ExTRI2; PMID 24219545
- TYMP: TRRUST; PMID 17805539
- NTF3: ExTRI2; PMID 17059557
- RNMT (RNA guanine-7 methyltransferase): TFactS
- APC (APC regulator of Wnt signaling pathway): ExTRI2; PMID 16150893
- ITGB1: ExTRI2; PMID 27811009
- F2R: TRRUST, TFactS, GEREDB, NTNU Curated, DoRothEA_A; PMID 9494121
- HTR7 (5-hydroxytryptamine receptor 7): ExTRI2, GEREDB; PMID 17321075
- GLP1R: ExTRI2, TFactS; PMID 9927286
- NANOG: GEREDB; PMID 16541131
- TAL1: TFactS, GEREDB; PMID 9786909
- LRG1: ExTRI2; PMID 37786278
- GRAP2 (GRB2 related adaptor protein 2): ExTRI2; PMID 12554803
- EIF4E: ExTRI2; PMID 24030632
- KCNJ2 (potassium inwardly rectifying channel subfamily J member 2): GEREDB, NTNU Curated; PMID 9712915
- FBP1: TRRUST; PMID 11023824
- SNRPA: ExTRI2; PMID 9209281
- CYP2F1: ExTRI2, HTRI, TRRUST, DoRothEA_A; PMID 15860659
- USF1: TFactS
- KCNQ1: ExTRI2; PMID 29207083
- CCNA1 (cyclin A1): HTRI; PMID 10196209
- C1QTNF3: TFactS
- PTGER2: TFactS
- HDAC2: ExTRI2; PMID 24948597
- UGT8: HTRI, TFactS; PMID 15229398
- TK1: TFactS
- MTCH1 (mitochondrial carrier 1): TFactS
- CHRM1: ExTRI2; PMID 25037527
- MAPK1: ExTRI2; PMID 10727414
- TGFBR1: ExTRI2, TFactS; PMID 19344999
- DKC1: TFactS
- STAT3: ExTRI2; PMID 27875298
- HK2: TFactS
- JUN: NTNU Curated; PMID 19437621
- AEBP1: TFactS
- LMNA: ExTRI2; PMID 15219855
- TNNC1: TFactS
- HIF1A (hypoxia inducible factor 1 subunit alpha): ExTRI2; PMID 24451260
- PAPSS1: ExTRI2; PMID 11396968
- GJB1: TFactS
- RHO (rhodopsin): ExTRI2; PMID 18184973
- ITGA5: HTRI; PMID 18775869
- SP7: ExTRI2; PMID 23682129
- ADRA2B: ExTRI2; PMID 9488704
- CALCR: TFactS
- CDKN2D: TFactS, DoRothEA_A
- AHR: TFactS
- CYP1A1: TFactS
- ATP1A1: ExTRI2; PMID 24219545
- ITGA11: GEREDB; PMID 16300938
- SCGB1A1: TFactS
- RRAS: ExTRI2, HTRI; PMID 19011236
- RAD9A: ExTRI2; PMID 16204032
- CD14: TRRUST, TFactS, DoRothEA_A; PMID 11698458
- NR2F1: ExTRI2; PMID 12972613
- CYP3A4: ExTRI2; PMID 11495920
- IFNG: ExTRI2; PMID 18329891
- DRD2: ExTRI2, TFactS; PMID 23540600
- IGFBP4: ExTRI2, TRRUST; PMID 14767471
- KRT16: TFactS
- PFKP: TFactS
- CDKN3 (cyclin dependent kinase inhibitor 3): ExTRI2; PMID 10649433
- MUC4: ExTRI2, TRRUST, GEREDB; PMID 11418607
- CD83: TRRUST, TFactS, DoRothEA_A; PMID 12182451
- SMARCC1 (SWI/SNF related BAF chromatin remodeling complex subunit C1): GEREDB; PMID 16288722

Regulator: SP3 (Sp3 transcription factor)
